Organism: Streptococcus thermophilus (strain ATCC BAA-250 / LMG 18311)

Member: Bifunctional protein GlmU, gene glmU (stu0563), UniProt Q5M5C8, EC 2.7.7.23, 2.3.1.157
  alpha-D-glucosamine 1-phosphate + acetyl-CoA = N-acetyl-alpha-D-glucosamine 1-phosphate + CoA + H(+) [RHEA:13725]
  N-acetyl-alpha-D-glucosamine 1-phosphate + UTP + H(+) = UDP-N-acetyl-alpha-D-glucosamine + diphosphate [RHEA:13509]
  Cofactors: Mg(2+)
  Location: Cytoplasm
  Function: Catalyzes the last two sequential reactions in the de novo biosynthetic pathway for UDP-N-acetylglucosamine (UDP-GlcNAc). The C-terminal domain catalyzes the transfer of acetyl group from acetyl coenzyme A to glucosamine-1-phosphate (GlcN-1-P) to produce N-acetylglucosamine-1-phosphate (GlcNAc-1-P), which is converted into UDP-GlcNAc by the transfer of uridine 5-monophosphate (from uridine 5-triphosphate), a reaction catalyzed by the N-terminal domain.
  Evidence for the pathway: by sequence model

Pathway: LPS lipid A biosynthesis (bacterial outer membrane biogenesis) in Streptococcus thermophilus (strain ATCC BAA-250 / LMG 18311).
